Pathway figure: Therapeutic interventions to improve ER function and/or prevent cell death
Paper: The Unfolded Protein Response: A Pathway That Links Insulin Demand with β-Cell Failure and Diabetes. Donalyn Scheuner, et al. Endocr Rev. 2008 May;29(3):317-333. PMC2528859, Figure 6

Caption: Therapeutic interventions to improve ER function and/or prevent cell death. Potential strategies to improve protein folding in the ER and/or prevent cell death are depicted. Small molecule chemical chaperones may improve polypeptide folding and prevent chronic, irresolvable ER stress (). As the proapoptotic transcription factor CHOP plays a causal role in ER stress-induced death, strategies to interfere with CHOP induction or function may prevent β-cell failure (). Because there is a close relationship between oxidative stress and ER stress, antioxidant therapy () may increase insulin mRNA expression and translation, as well as improve proinsulin folding to restore GSIS. Finally, JNK activation is a component of the cell death response to both oxidative, and ER stress and inhibition of this death signal may prevent β-cell death (). It is possible that the reduction of one or more death signals would be sufficient to halt progression to cell death and allow the adaptive functions of the UPR and antioxidant protective mechanisms to preserve productive protein folding within the ER.
